Pathway figure: Schematic representation of isotope labeling of CK biosynthesis through the MEP pathway
Paper: Agrobacterium tumefaciens increases cytokinin production in plastids by modifying the biosynthetic pathway in the host plant. Hitoshi Sakakibara, et al. Proc Natl Acad Sci U S A. 2005 Jul 12;102(28):9972-9977. PMC1174980, Fig. 1

Caption: Schematic representation of isotope labeling of CK biosynthesis through the MEP pathway. Red arrows indicate the possible metabolism of [1-13C]DX (classical pathway). Blue arrows show possible conversions of [3,4-18O2]DX through HMBDP (iPRMP-independent pathway) into CKs. Dashed arrows denote multiple metabolic steps. 5-Ketoclomazone (KC) was included in all incubations to inhibit the endogenous MEP pathway. PYR, pyruvate; GAP, glyceraldehyde 3-phosphate; P, monophospholic; PP, diphospholic acid. CYP735A1 and CYP735A2 are cytochrome P450 monooxygenases in Arabidopsis ().
